Curated chemical-gene interactions, Comparative Toxicogenomics Database
Organism: Mammalia

Interactions in context:
- CYP1A2 protein affects the metabolism of the compound (PMID 9224771)

Compound: Uroporphyrinogens (MeSH D014577)
